Dkc1: innate immunity interactions
Curated in InnateDB. Organism: Mus musculus.

- Eed interacts with Dkc1 (physical association). coimmunoprecipitation, stem cell, embryo, PMID 24457600; affinity chromatography technology, PMID 24457600